# T-box(Val) - Deinococcus-Thermus

Organism: Deinococcus-Thermus
Source: RegPrecise 3
Regulator type: RNA regulatory element
Genomes: Deinococcus radiodurans R1 (2 genes); Deinococcus deserti VCD115 (2 genes)

Regulated gene orthologs, most conserved first:
- valS (Valyl-tRNA synthetase (EC 6.1.1.9)): 2 of 2 genomes (DR0148, Deide_06720)
- DR0149 (Nudix dNTPase DR0149 (EC 3.6.1.-)): 1 of 2 genomes (DR0149)

Biological process: Amino acid metabolism
Effector: Val-tRNA
Regulator family: RF00230
